Reaction catalysed:
- cytidine(34) in tRNA + S-adenosyl-L-methionine = 2'-O-methylcytidine(34) in tRNA + S-adenosyl-L-homocysteine + H(+)
- 5-carboxymethylaminomethyluridine(34) in tRNA(Leu) + S-adenosyl-L-methionine = 5-carboxymethylaminomethyl-2'-O-methyluridine(34) in tRNA(Leu) + S-adenosyl-L-homocysteine + H(+)
Rhea reactions: cytidine(34) in tRNA + S-adenosyl-L-methionine = 2'-O-methylcytidine(34) in tRNA + S-adenosyl-L-homocysteine + H(+) (RHEA:43084); 5-carboxymethylaminomethyluridine(34) in tRNA(Leu) + S-adenosyl-L-methionine = 5-carboxymethylaminomethyl-2'-O-methyluridine(34) in tRNA(Leu) + S-adenosyl-L-homocysteine + H(+) (RHEA:43088)

Swiss-Prot proteins (27 in 27 organisms):
- Acidovorax sp. (strain JS42): trmL (A1WBM9)
- Aeromonas hydrophila subsp. hydrophila (strain ATCC 7966 / DSM 30187 / BCRC 13018 / CCUG 14551 / JCM 1027 / KCTC 2358 / NCIMB 9240 / NCTC 8049): trmL (A0KEQ6)
- Ancylobacter novellus (strain ATCC 8093 / DSM 506 / JCM 20403 / CCM 1077 / IAM 12100 / NBRC 12443 / NCIMB 10456) (Starkeya novella): trmL (D7A3L6)
- Bacillus subtilis (strain 168): cspR (O31590)
- Beijerinckia indica subsp. indica (strain ATCC 9039 / DSM 1715 / NCIMB 8712): trmL (B2IBT9)
- Burkholderia ambifaria (strain ATCC BAA-244 / DSM 16087 / CCUG 44356 / LMG 19182 / AMMD) (Burkholderia cepacia (strain AMMD)): trmL (Q0BBL1)
- Burkholderia cenocepacia (strain HI2424): trmL (A0KAS4)
- Burkholderia pseudomallei (strain 1106a): trmL (A3NR15)
- Drosophila melanogaster (Fruit fly): Trm7-34 (Q9VDD9)
- Escherichia coli (strain K12): trmL (P0AGJ7)
- Escherichia coli O6:H1 (strain CFT073 / ATCC 700928 / UPEC): trmL (P0AGJ8)
- Geobacillus stearothermophilus (Bacillus stearothermophilus): P32813
- Haemophilus influenzae (strain ATCC 51907 / DSM 11121 / KW20 / Rd): trmL (P44868)
- Lactobacillus gasseri (strain ATCC 33323 / DSM 20243 / BCRC 14619 / CIP 102991 / JCM 1131 / KCTC 3163 / NCIMB 11718 / NCTC 13722 / AM63): LGAS_1346 (Q042B4)
- Lactococcus lactis subsp. cremoris (strain MG1363): llmg_1343 (A2RKW7)
- Listeria innocua serovar 6a (strain ATCC BAA-680 / CLIP 11262): lin0934 (P69001)
- Listeria monocytogenes serotype 4b (strain F2365): LMOf2365_0956 (Q721N0)
- Methylovorus glucosotrophus (strain SIP3-4): trmL (C6X9I5)
- Mycoplasmoides genitalium (strain ATCC 33530 / DSM 19775 / NCTC 10195 / G37) (Mycoplasma genitalium): MG346 (P47588)
- Mycoplasmoides pneumoniae (strain ATCC 29342 / M129 / Subtype 1) (Mycoplasma pneumoniae): MPN_521 (P75257)
- Photorhabdus asymbiotica subsp. asymbiotica (strain ATCC 43949 / 3105-77) (Xenorhabdus luminescens (strain 2)): trmL (C7BSD3)
- Polaromonas sp. (strain JS666 / ATCC BAA-500): trmL (Q12E50)
- Saccharophagus degradans (strain 2-40 / ATCC 43961 / DSM 17024): trmL (Q21LN7)
- Shewanella piezotolerans (strain WP3 / JCM 13877): trmL (B8CHC9)
- Streptococcus pyogenes serotype M28 (strain MGAS6180): M28_Spy0301 (Q48V41)
- Synechocystis sp. (strain ATCC 27184 / PCC 6803 / Kazusa): slr0992 (P74516)
- Yersinia pestis: trmL (Q74Y93)

This is EC 2.1.1.207, tRNA (cytidine(34)-2'-O)-methyltransferase.
Other names: tRNA (cytidine(34)/5-carboxymethylaminomethyluridine(34)-2'-O)-methyltransferase; tRNA methyltransferase L
Class: Transferases (EC 2.-.-.-) > Transferring one-carbon groups (EC 2.1.-.-) > Methyltransferases (EC 2.1.1.-)
Comments:
- The enzyme from Escherichia coli catalyzes the 2'-O-methylation of cytidine or 5-carboxymethylaminomethyluridine at the wobble position at nucleotide 34 in tRNA(Leu)CmAA and tRNA(Leu)cmnm(5)UmAA.
- The enzyme is selective for the two tRNA(Leu) isoacceptors and only methylates these when they present the correct anticodon loop sequence and modification pattern.
- Specifically, YibK requires a pyrimidine nucleoside at position 34, it has a clear preference for an adenosine at position 35, and it fails to methylate without prior addition of the N(6)-(isopentenyl)-2-methylthioadenosine modification at position 37.
